Reaction: H2O + 2-Hydroxyhepta-2,4-dienedioate <-> 2,4-Dihydroxyhept-2-enedioate (SABIO-RK)